L-phenylalanine Degradation (MetaCyc pathway class)

ModelSEED biochemistry holds 27 reactions in this class.

Broader classes: Proteinogenic Amino Acid Degradation; Amino Acid Degradation; Degradation/Utilization/Assimilation

Pathways whose reactions all fall in this class (8):
- L-phenylalanine degradation I (aerobic) (5 reactions)
- L-phenylalanine degradation II (anaerobic) (4 reactions)
- L-phenylalanine degradation III (5 reactions)
- L-phenylalanine degradation IV (mammalian, via side chain) (12 reactions)
- L-phenylalanine degradation V (3 reactions)
- L-phenylalanine degradation VI (Stickland reaction) (6 reactions)
- L-tyrosine biosynthesis IV (1 reactions)
- phenylethylamine degradation I (3 reactions)